# A-kinase anchoring proteins
Organism: Homo sapiens
Source: HGNC, mainclass

Members (30):
1. ACBD3, AKAP1, AKAP10, AKAP11, AKAP12, AKAP13, AKAP14, AKAP17A, AKAP3, AKAP4, AKAP5, AKAP6, AKAP7, AKAP8, AKAP9, ARFGEF2, C2orf88, CBFA2T3, CMYA5, EZR, MAP2, MYO7A, MYRIP, NBEA, NF2, PDE4DIP, RAB32, SPHKAP, SYNM, WASF1